Data on one enzyme class from the literature (BRENDA)
Reaction: dTDP-beta-L-vancosamine + desvancosaminyl-vancomycin = dTDP + Vancomycin
Natural substrates and products in Amycolatopsis orientalis: dTDP-beta-L-vancosamine + devancosaminyl-vancomycin -> dTDP + vancomycin (natural substrate) [Losey 2001]; dTDP-beta-L-vancosamine + devancosaminyl-vancomycin -> dTDP + vancomycin (the enzyme catalyses the ultimate step in the biosynthesis of the antibiotic vancomycin) [Mulichak 2004]
Substrates and products in Amycolatopsis orientalis: UDP-4-epi-vancosamine + devancosaminyl-vancomycin -> UDP + epivancomycin (product: epivancomycin is a hybrid teicoplanin/vancomycin glycopeptide) [Losey 2001, Losey 2002]; dTDP-beta-L-vancosamine + devancosaminyl-vancomycin -> dTDP + vancomycin (dTDP-beta-L-vancosamine i.e. dTDP-3-amino-2,3,6-trideoxy-3-C-methyl-beta-L-lyxo-hexopyranose. The enzyme binds TDP in the interdomain cleft, while the aglycone acceptor binds in a deep crevice in the N-terminal domain. The two domains are interdependent in terms of substrate binding and overall structure. Asp13 is a catalytic general base, with a possible secondary role for Thr10) [Mulichak 2004]; UDP-L-epi-vancosamine + devancosaminyl-vancomycin -> UDP + ? [Mulichak 2004]; dTDP-beta-L-vancosamine + devancosaminyl-vancomycin -> dTDP + vancomycin (natural substrate) [Losey 2002, Oberthuer 2005]; by tandem reaction of both glucosyltransferase GtfE and L-vancosaminyltransferase GtfD, amino- or deoxy hybrid disaccharide chains can be built on both teicoplanin and vancomycin aglycone scaffolds [Losey 2002]; UDP-4-epi-vancosamine + 4-deoxy-glucosyl-teicoplanin aglycone -> UDP + 4-epi-vancosaminyl-(1,2)-4-deoxy-coplanin heptapeptide [Losey 2002]; dTDP-beta-L-acosamine + devancosaminyl-vancomycin -> dTDP + ? [Oberthuer 2005]; dTDP-beta-L-daunosamine + devancosaminyl-vancomycin -> dTDP + ? [Oberthuer 2005]; enzyme shows moderately relaxed donor substrate specificities for the glycosylation of its natural aglycone. It transfers 4-epi-L-vancosamine, L-daunosamine, and L-acosamine with good turnover. 2-Deoxy-L-glucose, 2-deoxy-L-rhamnose, and L-ristosamine are transferred in trace amounts, whereas for substrates containing an amino group at C-4, no product is observed [Oberthuer 2005]; UDP-4-epi-L-vancosamine + devancosaminyl-vancomycin -> UDP + epi-L-vancomycin (product: epivancomycin is a hybrid teicoplanin/vancomycin glycopeptide) [Oberthuer 2005]; dTDP-beta-L-vancosamine + desvancosaminyl-vancomycin -> dTDP + vancomycin [Nakayama 2014]; modification of the C- or N-terminus of the vancomycin aglycon does not inhibit completion of the transfer reaction [Nakayama 2014]; UDP-beta-L-vancosamine + desvancosaminyl-vancomycin -> dUDP + vancomycin [Nakayama 2014]
KM in Amycolatopsis orientalis: 0.016 mM for desvancosaminyl-vancomycin (pH 7.0, 37°C, wild-type enzyme) [Mulichak 2004]; 0.027 mM for desvancosaminyl-vancomycin (pH 7.0, 37°C, mutant enzyme T10A) [Mulichak 2004]; 2 mM for UDP-L-epi-vancosamine (pH 7.0, 37°C, wild-type enzyme) [Mulichak 2004]; 0.038 mM for dTDP-beta-L-daunosamine (pH not specified in the publication, temperature not specified in the publication) [Oberthuer 2005]; 0.232 mM for dTDP-beta-L-acosamine (pH not specified in the publication, temperature not specified in the publication) [Oberthuer 2005]
kcat in Amycolatopsis orientalis: 0.002 s-1 for desvancosaminyl-vancomycin (pH 7.0, 37°C, mutant enzyme D13A) [Mulichak 2004]; 0.002 s-1 for UDP-L-epi-vancosamine (pH 7.0, 37°C, mutant enzyme D13A) [Mulichak 2004]; 1.12 s-1 for desvancosaminyl-vancomycin (pH 7.0, 37°C, wild-type enzyme) [Mulichak 2004]; 1.12 s-1 for UDP-L-epi-vancosamine (pH 7.0, 37°C, wild-type enzyme) [Mulichak 2004]; 2.13 s-1 for dTDP-beta-L-daunosamine (pH not specified in the publication, temperature not specified in the publication) [Oberthuer 2005]; 2.25 s-1 for dTDP-beta-L-acosamine (pH not specified in the publication, temperature not specified in the publication) [Oberthuer 2005]
kcat/KM in Amycolatopsis orientalis: 0.0033 mM-1 s-1 for UDP-L-epi-vancosamine (pH 7.0, 37°C, mutant enzyme T10A) [Mulichak 2004]; 0.56 mM-1 s-1 for UDP-L-epi-vancosamine (pH 7.0, 37°C, wild-type enzyme) [Mulichak 2004]; 9.7 mM-1 s-1 for dTDP-beta-L-acosamine (pH not specified in the publication, temperature not specified in the publication) [Oberthuer 2005]; 56.7 mM-1 s-1 for dTDP-beta-L-daunosamine (pH not specified in the publication, temperature not specified in the publication) [Oberthuer 2005]
Variants in Amycolatopsis orientalis: D13A (5630fold decrease in kcat for UDP-L-epi-vancosamine) [Mulichak 2004]; T10A (172fold decrease in kcat/Km for UDP-L-epi-vancosamine) [Mulichak 2004]
Subunits in Amycolatopsis orientalis: x * 44000, SDS-PAGE [Losey 2001]; x * 42881, calculation from sequence [Mulichak 2004]
Molecular weight in Amycolatopsis orientalis: 44000 Da (x * 44000, SDS-PAGE) [Losey 2001]; 42881 Da (x * 42881, calculation from sequence) [Mulichak 2004]
pH optimum in Amycolatopsis orientalis: 7 (assay at) [Mulichak 2004]
Temperature optimum in Amycolatopsis orientalis: 37 °C (assay at) [Mulichak 2004]
Crystal structure in Amycolatopsis orientalis: hanging drop vapor diffusion method, X-ray crystal structure of GtfD as a complex with TDP and desvancosaminyl-vancomycin at 2.0 A resolution [Mulichak 2004]
Cloning in Amycolatopsis orientalis: expression in Escherichia coli [Losey 2001, Nakayama 2014]
Application in Amycolatopsis orientalis: synthesis (in vitro sequential glycosylations of the vancomycin aglycon catalyzed by the glycosyltransferases GtfE and GtfD and total synthesis of vancomycin and derivatives) [Nakayama 2014]
Substrates and products in Amycolatopsis orientalis ATCC 19795: dTDP-beta-L-vancosamine + desvancosaminyl-vancomycin -> dTDP + vancomycin [Nakayama 2014]; modification of the C- or N-terminus of the vancomycin aglycon does not inhibit completion of the transfer reaction [Nakayama 2014]; UDP-beta-L-vancosamine + desvancosaminyl-vancomycin -> dUDP + vancomycin [Nakayama 2014]

Enzyme: EC 2.4.1.322: devancosaminyl-vancomycin vancosaminetransferase.
Class: Transferases > Glycosyltransferases > Hexosyltransferases
Synonyms: desvancosamine-vancomycin TDP-vancosaminyltransferase, GtfD, L-vancosaminyltransferase
Protein in Amycolatopsis orientalis: gtfD (Q9AFC7) [Losey 2001, Mulichak 2004, Losey 2002, Oberthuer 2005, Nakayama 2014]
Names used in Amycolatopsis orientalis: GtfD [Losey 2001, Mulichak 2004, Oberthuer 2005]; desvancosamine-vancomycin TDP-vancosaminyltransferase [Mulichak 2004]; L-vancosaminyltransferase [Losey 2002]
Protein in Amycolatopsis orientalis ATCC 19795: gtfD (Q9AFC7) [Nakayama 2014]

References:
[Losey 2001] Losey, H.C.; Peczuh, M.W.; Chen, Z.; Eggert, U.S.; Dong, S.D.; Pelczer, I.; Kahne, D.; Walsh, C.T. Tandem action of glycosyltransferases in the maturation of vancomycin and teicoplanin aglycones: novel glycopeptides (2001), Biochemistry, 40, 4745-4755.
[Mulichak 2004] Mulichak, A.M.; Lu, W.; Losey, H.C.; Walsh, C.T.; Garavito, R.M. Crystal structure of vancosaminyltransferase GtfD from the vancomycin biosynthetic pathway: interactions with acceptor and nucleotide ligands (2004), Biochemistry, 43, 5170-5180.
[Losey 2002] Losey, H.C.; Jiang, J.; Biggins, J.B.; Oberthuer, M.; Ye, X.Y.; Dong, S.D.; Kahne, D.; Thorson, J.S.; Walsh, C.T. Incorporation of glucose analogs by GtfE and GtfD from the vancomycin biosynthetic pathway to generate variant glycopeptides (2002), Chem. Biol., 9, 1305-1314.
[Oberthuer 2005] Oberthuer, M.; Leimkuhler, C.; Kruger, R.G.; Lu, W.; Walsh, C.T.; Kahne, D. A systematic investigation of the synthetic utility of glycopeptide glycosyltransferases (2005), J. Am. Chem. Soc., 127, 10747-10752.
[Nakayama 2014] Nakayama, A.; Okano, A.; Feng, Y.; Collins, J.C.; Collins, K.C.; Walsh, C.T.; Boger, D.L. Enzymatic glycosylation of vancomycin aglycon: completion of a total synthesis of vancomycin and N- and C-terminus substituent effects of the aglycon substrate (2014), Org. Lett., 16, 3572-3575.